MNXR113044: (2E,6E)-farnesyl-diphosphate diphosphate-lyase (patchoulol-forming)

Reaction: diphosphate (MNXM11) + patchoulol (MNXM5883) = (2E,6E)-farnesyl diphosphate (MNXM1363833) + H2O (WATER)
Mass and charge balanced.
Compounds:
- diphosphate (MNXM11; chebi:33019), HO7P2, charge -3, SMILES [H]OP(=O)([O-])OP(=O)([O-])[O-]
- patchoulol (MNXM5883; chebi:7940), C15H26O, charge 0, SMILES C[C@H]1CC[C@@]2(O)C(C)(C)[C@@H]3CC[C@@]2(C)[C@H]1C3
- (2E,6E)-farnesyl diphosphate (MNXM1363833; chebi:175763), C15H25O7P2, charge -3, SMILES CC(C)=CCC/C(C)=C/CC/C(C)=C/COP(=O)([O-])OP(=O)([O-])[O-]
- H2O (WATER; mnx:WATER), H2O, charge 0, SMILES [H]O[H]
EC numbers: 4.2.3.70 (patchoulol synthase)

The same reaction in each source database:
- KEGG R09629 ((2E,6E)-farnesyl-diphosphate diphosphate-lyase (patchoulol-forming)): trans,trans-Farnesyl diphosphate + H2O <=> Patchoulol + Diphosphate
- MetaCyc RXN-10600: (2E,6E)-farnesyl diphosphate + H2O => diphosphate + (-)-patchoulol
- Rhea 29503: (2E,6E)-farnesyl diphosphate + H2O = patchoulol + diphosphate
- ModelSEED rxn16471 ((2E,6E)-farnesyl-diphosphate diphosphate-lyase (patchoulol-forming); R09629): H2O + Farnesyldiphosphate = PPi + H+ + Patchoulol
- ModelSEED rxn20955 ((2E,6E)-farnesyl-diphosphate diphosphate-lyase (patchoulol-forming); RXN-10600.c; patchoulol synthase): H2O + Farnesyldiphosphate = PPi + H+ + Patchouli alcohol
